Kinetic measurements of one enzymatic reaction
Pseudomonas putida: 4-hydroxy-4-methyl-2-oxoglutarate aldolase (EC 4.1.3.17), Pput_1361 (A5W059). Source: Structural and kinetic characterization of 4-hydroxy-4-methyl-2-oxoglutarate/4-carboxy-4-hydroxy-2-oxoadipate aldolase, a protocatechuate degradation enzyme evolutionarily convergent with the HpaI and DmpG pyruvate aldolases (PMID 20843800).
  forward direction; cofactor Mg2+; rate law Michaelis-Menten; recombinant; pH 8, 25 °C; Km(Oxaloacetate) 6.6e-05 ± 8e-06 M, kcat/Km(Oxaloacetate) 2.2e+05 M^-1 s^-1, concentration(Oxaloacetate) 0 to 0.002 M, kcat 14.4 ± 0.5 s^-1, concentration(Mg2+) 0.001 M
  forward direction; cofactor Mn2+; rate law Michaelis-Menten; recombinant; pH 8, 25 °C; concentration(Oxaloacetate) 0 to 0.002 M, Km(Oxaloacetate) 3e-05 ± 5e-06 M, kcat/Km(Oxaloacetate) 2.5e+05 M^-1 s^-1, kcat 7.5 ± 0.3 s^-1, concentration(Mn2+) 0.001 M

Reaction: 4-Carboxy-4-hydroxy-2-oxoadipate <-> Pyruvate + Oxaloacetate (SABIO-RK)